Protein: NRIP1 (nuclear receptor interacting protein 1)
Species: Homo sapiens
Database: PhosphoSitePlus regulatory sites
Protein type: Nuclear receptor co-regulator; Transcription, coactivator/corepressor
UniProt: P48552

Modified sites with a known effect (5):
- R239 monomethylation: EPLSCAArLQAVASM | domain NRIP1_repr_1 | function: molecular association, regulation; intracellular localization | process: transcription, induced | protein binding: Exportin-1 (induced); HDAC3 (disrupted) | other binding: DNA (disrupted) | PMID 17053781
- R649 monomethylation: SMSVEEQrPSKQLLT | domain NRIP1_repr_2 | function: molecular association, regulation; intracellular localization | process: transcription, induced | protein binding: Exportin-1 (induced) | other binding: DNA (disrupted) | PMID 17053781
- K756 sumoylation: QILMVKIkSEPCDDL | domain NRIP1_repr_3 | function: intracellular localization | process: transcription, inhibited | PMID 18211901
- R947 monomethylation: LLSENCVrDLSPHRS | domain NRIP1_repr_4 | function: molecular association, regulation; intracellular localization | process: transcription, induced | protein binding: Exportin-1 (induced) | other binding: DNA (disrupted) | PMID 17053781
- K1154 sumoylation: LGSVLTIkKESE___ | domain NRIP1_repr_4 | function: intracellular localization | process: transcription, inhibited | PMID 18211901
